Reaction: 2-hydroxyglutarate (MNXM1101251) + H(+) (MNXM1) + CoA (MNXM727276) = propanoyl-CoA (MNXM1364266) + glyoxylate (MNXM69) + H2O (WATER)
Mass and charge balanced.
Compounds:
- 2-hydroxyglutarate (MNXM1101251; chebi:11596), C5H6O5, charge -2, SMILES O=C([O-])CCC(O)C(=O)[O-]
- H(+) (MNXM1; mnx:PROTON), H, charge 1, SMILES [H+]
- CoA (MNXM727276; chebi:57287), C21H32N7O16P3S, charge -4, SMILES CC(C)(COP(=O)([O-])OP(=O)([O-])OC[C@H]1O[C@@H](N2C=NC3=C2N=CN=C3N)[C@H](O)[C@@H]1OP(=O)([O-])[O-])[C@@H](O)C(=O)NCCC(=O)NCCS
- propanoyl-CoA (MNXM1364266; chebi:57392), C24H36N7O17P3S, charge -4, SMILES CCC(=O)SCCNC(=O)CCNC(=O)[C@H](O)C(C)(C)COP(=O)([O-])OP(=O)([O-])OC[C@H]1O[C@@H](N2C=NC3=C2N=CN=C3N)[C@H](O)[C@@H]1OP(=O)([O-])[O-]
- glyoxylate (MNXM69; chebi:36655), C2HO3, charge -1, SMILES O=CC(=O)[O-]
- H2O (WATER; mnx:WATER), H2O, charge 0, SMILES [H]O[H]

The same reaction in each source database:
- KEGG: 2-Hydroxyglutarate + CoA <=> Propanoyl-CoA + H2O + Glyoxylate
- MetaCyc: propanoyl-CoA + H2O + glyoxylate => 2-hydroxyglutarate + H+ + coenzyme A
- Rhea: propanoyl-CoA + glyoxylate + H2O = 2-hydroxyglutarate + CoA + H(+)
- ModelSEED: CoA + H+ + 2-Hydroxyglutarate = H2O + Glyoxalate + Propionyl-CoA
- ModelSEED: H2O + Glyoxalate + Propionyl-CoA = CoA + H+ + 2-HYDROXYGLUTARIC_ACID
- VMH: h + Coenzyme A + 2-hydroxyglutarate => Water + glyoxylate + Propanoyl-CoA

Names: propanoyl-CoA:glyoxylate C-propanoyltransferase (thioester-hydrolysing, 2-carboxyethyl-forming); 2-hydroxyglutarate glyoxylate-lyase (CoA-propanoylating); 2-Hydroxyglutarate glyoxylate-lyase (CoA-propanoylating); R00932; 2-hydroxyglutarate synthase; 2-hydroxyglutaratic synthetase; 2-hydroxyglutaric synthetase; HYDGLUTSYN-RXN.c; alpha-hydroxyglutarate synthase; hydroxyglutarate synthase
EC numbers: 2.3.3.11 (2-hydroxyglutarate synthase)
Source identifiers: KEGG R00932, MetaCyc HYDGLUTSYN-RXN, Rhea 19185, ModelSEED rxn00680, ModelSEED rxn19907, VMH 2HGL
MetaNetX MNXR106757
